A human disease entry

## Pathogens
- Enterovirus A (Coxsackievirus A)

The disease described above: Herpangina
KEGG disease H01327
Category: Viral infectious disease

Herpangina is a mouth infection caused by coxsackieviruses in the genus Enterovirus, the family Picornaviridae of +ssRNA viruses, affecting mostly children in summer.

## Parent group
- Enterovirus infection

## Classification
- Human diseases in ICD-11 classification > 01 Certain infectious or parasitic diseases > Viral infections characterised by skin or mucous membrane lesions > 1F05  Picornavirus infections presenting in the skin or mucous membranes
- Genome-based classification of infectious diseases > Viral infections > Infections caused by +ssRNA viruses
- Infectious diseases by law in Japan [br08406.html]

## Cross-references
- ICD-11: 1F05.1
- MeSH: D006557
- MedlinePlus: 000969

## References
- Chen KT et al. Epidemiologic features of hand-foot-mouth disease and herpangina caused by enterovirus 71 in Taiwan, 1998-2005. Pediatrics 120:e244-52 (2007) doi:10.1542/peds.2006-3331
